TyrR regulon
Escherichia coli K-12 MG1655, RegulonDB 14.5

TyrR, "tyrosine repressor," is the dual transcriptional regulator of the TyrR regulon. The TyrR regulon involves genes that are essential for aromatic amino acid biosynthesis and transport. TyrR can act both as a repressor and as an activator of transcription at σ70-dependent promoters TyrR is a homodimer in solution. In the presence of tyrosine and ATP it self-associates to form a hexamer TyrR consists of three functional domains, an N-terminal domain (aa 1-190), a central domain (aa 206-433), and a C-terminal domain (aa 444-513). The structure of the N-terminal domain has been solved. It contains both an ACT and a PAS domain and is responsible for the activation functions of TyrR. The central domain carries an AAA+ domain typical for enhancer-binding proteins. This domain is responsible for the binding and hydrolysis of ATP and for the ATP-dependent binding of the aromatic amino acid cofactors.

Encoded by: tyrR
Also called: TyrR
Active forms: TyrR, DNA-binding transcriptional repressor TyrR-L-tyrosine, DNA-binding transcriptional repressor TyrR-L-phenylalanine
Effectors that activate it: L-tyrosine, L-phenylalanine
Regulator type: transcription factor
Targets: 12 genes (2 activated, 9 repressed, 1 both)
Site symmetry: inverted-repeat
Sequences: binding site in capitals, flanks in lower case

Regulated transcription units and genes:
- aroF-tyrA (promoter aroFp, sigma70): aroF, 3-deoxy-7-phosphoheptulonate synthase, Tyr-sensitive; tyrA, fused chorismate mutase/prephenate dehydrogenase
    repressor when bound to L-tyrosine, site tcaaagggagTGTAAATTTATCTATACAgaggtaaggg at -104.5 from the transcription start; strong evidence (a person inferred or reviewed a computer inference of sequence function based on similarity to a consensus sequence.; site mutation; gene expression analysis; high-throughput dna affinity purification (dap) sequencing). PMID 2857723, 3041242, 3294794, 34824476
    repressor when bound to L-tyrosine, site aaattgcctgTGTAAATAAAAATGTACGaaatatggat at -52.5 from the transcription start; strong evidence (a person inferred or reviewed a computer inference of sequence function based on similarity to a consensus sequence.; site mutation; gene expression analysis; high-throughput dna affinity purification (dap) sequencing). PMID 2857723, 3041242, 3294794, 34824476
    repressor when bound to L-tyrosine, site gtacgaaataTGGATTGAAAACTTTACTttatgtgtta at -29.5 from the transcription start; strong evidence (a person inferred or reviewed a computer inference of sequence function based on similarity to a consensus sequence.; site mutation; gene expression analysis). PMID 2857723, 3001025, 3041242, 3294794
- aroG (promoter aroGp, sigma70): aroG, 3-deoxy-7-phosphoheptulonate synthase, Phe-sensitive
    repressor when bound to L-phenylalanine, site tccgttcataGTGTAAAACCCCGTTTACacattctgac at -38.0 from the transcription start; confirmed evidence (a person inferred or reviewed a computer inference of sequence function based on similarity to a consensus sequence.; binding of purified proteins; site mutation). PMID 1970563
- aroL-yaiA-aroM (promoter aroLp1, sigma70): aroL, shikimate kinase 2; yaiA, protein YaiA; aroM, protein AroM
    repressor when bound to L-tyrosine, site tggctaaatgTAATTTATTATTTACACTtcattcttga at -45.0 from the transcription start; confirmed evidence (binding of purified proteins; site mutation; gene expression analysis). PMID 1530846, 3001025, 7961453
    repressor when bound to L-tyrosine, site aggggtgtatTGAGATTTTCACTTTAAGtggaattttt at 12.0 from the transcription start; confirmed evidence (binding of purified proteins; site mutation; gene expression analysis; high-throughput dna affinity purification (dap) sequencing). PMID 1530846, 3001025, 7961453, 34824476
    repressor when bound to L-tyrosine, site cactttaagtGGAATTTTTTCTTTACAAtcgaaattgt at 31.0 from the transcription start; confirmed evidence (binding of purified proteins; site mutation; gene expression analysis; high-throughput dna affinity purification (dap) sequencing). PMID 1530846, 3001025, 7961453, 34824476
- aroP (promoter aroPp2, sigma70): aroP, aromatic amino acid:H+ symporter AroP
    repressor when bound to L-tyrosine, site aatacaacaaACGGAATTGCAAACTTACacacgcatca at 42.5 from the transcription start; confirmed evidence (binding of purified proteins; site mutation; a person inferred or reviewed a computer inference of sequence function based on similarity to a consensus sequence.; gene expression analysis). PMID 10515932, 14614536, 3025182, 9209034, 9209035, 9765583
    repressor when bound to L-tyrosine, site aacttctttgATGTAAACAAATTAATACaacaaacgga at 19.5 from the transcription start; confirmed evidence (binding of purified proteins; site mutation; a person inferred or reviewed a computer inference of sequence function based on similarity to a consensus sequence.; gene expression analysis). PMID 10515932, 14614536, 3025182, 9209034, 9209035
- aroP (promoter aroPp1, sigma70): aroP, aromatic amino acid:H+ symporter AroP
    repressor when bound to L-tyrosine, site aatacaacaaACGGAATTGCAAACTTACacacgcatca at 63.5 from the transcription start; confirmed evidence (binding of purified proteins; site mutation; a person inferred or reviewed a computer inference of sequence function based on similarity to a consensus sequence.; gene expression analysis). PMID 10515932, 14614536, 3025182, 9209034, 9209035, 9765583
    repressor when bound to L-tyrosine, site aacttctttgATGTAAACAAATTAATACaacaaacgga at 40.5 from the transcription start; confirmed evidence (binding of purified proteins; site mutation; a person inferred or reviewed a computer inference of sequence function based on similarity to a consensus sequence.; gene expression analysis). PMID 10515932, 14614536, 3025182, 9209034, 9209035, 9765583
- tyrB (promoter tyrBp, sigma70): tyrB, tyrosine aminotransferase
    repressor when bound to L-tyrosine, site accacctgccCGTAAACCTGGAGAACCAtcgcgtgttt at 19.5 from the transcription start; confirmed evidence (binding of purified proteins; site mutation; a person inferred or reviewed a computer inference of sequence function based on similarity to a consensus sequence.; gene expression analysis). PMID 12207706, 3308851
    repressor when bound to L-tyrosine, site aaccatcgcgTGTTTCAAAAAGTTGACGcctacgctgg at 42.5 from the transcription start; confirmed evidence (binding of purified proteins; site mutation; a person inferred or reviewed a computer inference of sequence function based on similarity to a consensus sequence.; gene expression analysis). PMID 12207706, 3308851
- tyrP (promoter tyrPp1, sigma70): tyrP, tyrosine:H+ symporter
    activator when bound to L-phenylalanine, site tgctttttatTGTACATTTATATTTACAccatatgtaa at -64.5 from the transcription start; confirmed evidence (binding of purified proteins; binding of cellular extracts; site mutation; gene expression analysis; high-throughput dna affinity purification (dap) sequencing). PMID 15049824, 7798138, 10197993, 3525516, 34824476
    repressor when bound to L-tyrosine, site ttacaccataTGTAACGTCGGTTTGACGaagcagccgt at -41.5 from the transcription start; confirmed evidence (binding of purified proteins; binding of cellular extracts; site mutation; gene expression analysis; high-throughput dna affinity purification (dap) sequencing). PMID 15049824, 7798138, 10197993, 3525516, 34824476
    repressor, site tgctttttatTGTACATTTATATTTACAccatatgtaa at -64.5 from the transcription start; confirmed evidence (binding of purified proteins; binding of cellular extracts; site mutation; gene expression analysis; high-throughput dna affinity purification (dap) sequencing). PMID 15049824, 7798138, 10197993, 3525516, 34824476
- mtr (promoter mtrp2, sigma70): mtr, tryptophan:H+ symporter Mtr
    activator when bound to L-tyrosine, site ggtggtgatgCGTAATCATCGCTGAACAgcgaacacaa at -106.5 from the transcription start; confirmed evidence (a person inferred or reviewed a computer inference of sequence function based on similarity to a consensus sequence.; binding of purified proteins; site mutation; gene expression analysis). PMID 1904443, 1938967, 9324270
    activator when bound to L-tyrosine, site gaacacaatcTGTAAAATAATATATACAgccccgattt at -76.5 from the transcription start; confirmed evidence (binding of purified proteins; site mutation; a person inferred or reviewed a computer inference of sequence function based on similarity to a consensus sequence.; gene expression analysis). PMID 1904443, 1938967, 2061290, 9324270
- tyrR (promoter tyrRp, sigma70): tyrR, DNA-binding transcriptional dual regulator TyrR
    repressor, site tatcgggtgcTGACCGGATATCTTTACGccgaagtgcc at -95.5 from the transcription start; weak evidence (a person inferred or reviewed a computer inference of sequence function based on similarity to a consensus sequence.; gene expression analysis). PMID 1943694, 6120934
    repressor, site tccgtctttgTGTCAATGATTGTTGACAgaaaccttcc at -51.5 from the transcription start; weak evidence (a person inferred or reviewed a computer inference of sequence function based on similarity to a consensus sequence.; gene expression analysis). PMID 3001057, 6120934
- folA (promoter folAp, sigma70): folA, dihydrofolate reductase
    activator when bound to L-tyrosine, site tttgtttcatTGTAATGCGGCGAGTCCAgggagagagc at -106.0 from the transcription start; confirmed evidence (a person inferred or reviewed a computer inference of sequence function based on similarity to a consensus sequence.; binding of purified proteins; site mutation; gene expression analysis). PMID 17557822
    activator when bound to L-tyrosine, site taaagagtgaCGTAAATCACACTTTACAgctaactgtt at -148.5 from the transcription start; confirmed evidence (a person inferred or reviewed a computer inference of sequence function based on similarity to a consensus sequence.; binding of purified proteins; site mutation; gene expression analysis). PMID 17557822
